Reaction: 1,2-Diacyl-sn-glycerol(20:5(5Z,8Z,11Z,14Z,17Z)/20:5(5Z,8Z,11Z,14Z,17Z)) + Phosphatidylcholine(14:0/20:5(5Z,8Z,11Z,14Z,17Z)) = 1-14:0-2-lysophosphatidylcholine + Triacylglycerol (20:5(5Z,8Z,11Z,14Z,17Z)/20:5(5Z,8Z,11Z,14Z,17Z)/20:5(5Z,8Z,11Z,14Z,17Z))
Not balanced or not checked.

The same reaction in each source database:
- BiGG: 1-14:0-2-lysophosphatidylcholine + Triacylglycerol (20:5(5Z,8Z,11Z,14Z,17Z)/20:5(5Z,8Z,11Z,14Z,17Z)/20:5(5Z,8Z,11Z,14Z,17Z)) = 1,2-Diacyl-sn-glycerol(20:5(5Z,8Z,11Z,14Z,17Z)/20:5(5Z,8Z,11Z,14Z,17Z)) + Phosphatidylcholine(14:0/20:5(5Z,8Z,11Z,14Z,17Z))

Names: Phospholipid: diacylglycerol acyltransferase (20:5(5Z,8Z,11Z,14Z,17Z)/20:5(5Z,8Z,11Z,14Z,17Z)/20:5(5Z,8Z,11Z,14Z,17Z))

Source identifiers: BiGG PLDAGAT_EPA_EPA_EPA_PC_1_c
MetaNetX MNXR161116
